Glycolysis in Escherichia coli (strain SE11)

Class: Carbohydrate degradation

Sub-pathway: D-glyceraldehyde 3-phosphate and glycerone phosphate from D-glucose
Step 2 of 4: Glucose-6-phosphate isomerase, gene pgi (ECSE_4314), UniProt B6I5N7, EC 5.3.1.9
  alpha-D-glucose 6-phosphate = beta-D-fructose 6-phosphate [RHEA:11816]
  Location: Cytoplasm
  Function: Catalyzes the reversible isomerization of glucose-6-phosphate to fructose-6-phosphate.
  Evidence for the pathway: by sequence model
Step 3 of 4: ATP-dependent 6-phosphofructokinase isozyme 1, gene pfkA (ECSE_4204), UniProt B6I4Q8, EC 2.7.1.11
  beta-D-fructose 6-phosphate + ATP = beta-D-fructose 1,6-bisphosphate + ADP + H(+) [RHEA:16109]
  Cofactors: Mg(2+)
  Regulation: Allosterically activated by ADP and other diphosphonucleosides, and allosterically inhibited by phosphoenolpyruvate.
  Location: Cytoplasm
  Function: Catalyzes the phosphorylation of D-fructose 6-phosphate to fructose 1,6-bisphosphate by ATP, the first committing step of glycolysis.
  Evidence for the pathway: by sequence model

Sub-pathway: D-glyceraldehyde 3-phosphate from glycerone phosphate
Step 1 of 1: Triosephosphate isomerase, gene tpiA (ECSE_4208), UniProt B6I4R2, EC 5.3.1.1
  D-glyceraldehyde 3-phosphate = dihydroxyacetone phosphate [RHEA:18585]
  Location: Cytoplasm
  Function: Involved in the gluconeogenesis. Catalyzes stereospecifically the conversion of dihydroxyacetone phosphate (DHAP) to D-glyceraldehyde-3-phosphate (G3P).
  Evidence for the pathway: by sequence model

Sub-pathway: pyruvate from D-glyceraldehyde 3-phosphate
Step 3 of 5: 2,3-bisphosphoglycerate-dependent phosphoglycerate mutase, gene gpmA (ECSE_0808), UniProt B6I7Q9, EC 5.4.2.11
  (2R)-2-phosphoglycerate = (2R)-3-phosphoglycerate [RHEA:15901]
  Evidence for the pathway: by sequence model
Step 3 of 5: Probable phosphoglycerate mutase GpmB, gene gpmB (ECSE_4671), UniProt B6I6P3, EC 5.4.2.-
  (2R)-2-phosphoglycerate = (2R)-3-phosphoglycerate [RHEA:15901]
  Evidence for the pathway: by sequence model
Step 4 of 5: Enolase, gene eno (ECSE_3037), UniProt B6I6H5, EC 4.2.1.11
  (2R)-2-phosphoglycerate = phosphoenolpyruvate + H2O [RHEA:10164]
  Cofactors: Mg(2+)
  Location: Cytoplasm. Secreted. Cell surface
  Function: Catalyzes the reversible conversion of 2-phosphoglycerate (2-PG) into phosphoenolpyruvate (PEP). It is essential for the degradation of carbohydrates via glycolysis.
  Evidence for the pathway: by sequence model
